MNXR113698: ATP:ATP adenylyltransferase (cyclizing)

Reaction: 3',3'-c-di-AMP + 2 diphosphate = 2 ATP
Mass and charge balanced.
Compounds:
- 3',3'-c-di-AMP (MNXM103353; chebi:71500), C20H22N10O12P2, charge -2, SMILES NC1=C2N=CN([C@@H]3O[C@@H]4COP(=O)([O-])O[C@H]5[C@@H](O)[C@H](N6C=NC7=C(N)N=CN=C76)O[C@@H]5COP(=O)([O-])O[C@H]4[C@H]3O)C2=NC=N1
- diphosphate (MNXM11; chebi:33019), HO7P2, charge -3, SMILES [H]OP(=O)([O-])OP(=O)([O-])[O-]
- ATP (MNXM3; chebi:30616), C10H12N5O13P3, charge -4, SMILES NC1=NC=NC2=C1N=CN2[C@@H]1O[C@H](COP(=O)([O-])OP(=O)([O-])OP(=O)([O-])[O-])[C@@H](O)[C@H]1O
EC numbers: 2.7.7.85 (diadenylate cyclase)

The same reaction in each source database:
- KEGG R10342 (ATP:ATP adenylyltransferase (cyclizing)): 2 ATP <=> 2 Diphosphate + Cyclic di-3',5'-adenylate
- MetaCyc RXN-14338: 2 ATP => 2 diphosphate + cyclic di-3',5'-adenylate
- Rhea 35655: 2 ATP = 3',3'-c-di-AMP + 2 diphosphate
- ModelSEED rxn40170 (ATP:ATP adenylyltransferase (cyclizing)): 2 ATP = 2 PPi + 2 H+ + Cyclic di-3',5'-adenylate
